MNXR113434: 2-oxopropanal:D-fructose 1-phosphate glycerone-phosphotransferase

Reaction: beta-D-fructose 1-phosphate + methylglyoxal = 1-deoxy-D-threo-hexo-2,5-diulose 6-phosphate + D-glyceraldehyde
Mass and charge balanced.
Compounds:
- beta-D-fructose 1-phosphate (MNXM1104787; chebi:138881), C6H11O9P, charge -2, SMILES O=P([O-])([O-])OC[C@@]1(O)O[C@H](CO)[C@@H](O)[C@@H]1O
- methylglyoxal (MNXM310; chebi:17158), C3H4O2, charge 0, SMILES CC(=O)C=O
- 1-deoxy-D-threo-hexo-2,5-diulose 6-phosphate (MNXM1974; chebi:58861), C6H9O8P, charge -2, SMILES CC(=O)[C@@H](O)[C@H](O)C(=O)COP(=O)([O-])[O-]
- D-glyceraldehyde (MNXM435; chebi:17378), C3H6O3, charge 0, SMILES O=C[C@H](O)CO
EC numbers: 2.2.1.-; 2.2.1.11 (6-deoxy-5-ketofructose 1-phosphate synthase)

The same reaction in each source database:
- KEGG R10050 (2-oxopropanal:D-fructose 1-phosphate glycerone-phosphotransferase): Methylglyoxal + D-Fructose 1-phosphate <=> D-Glyceraldehyde + 6-Deoxy-5-ketofructose 1-phosphate
- MetaCyc RXN-13144: methylglyoxal + beta-D-fructofuranose 1-phosphate = D-glyceraldehyde + 6-deoxy-5-ketofructose 1-phosphate
- Rhea 32259: beta-D-fructose 1-phosphate + methylglyoxal = 1-deoxy-D-threo-hexo-2,5-diulose 6-phosphate + D-glyceraldehyde
- ModelSEED rxn23417 (6-deoxy-5-ketofructose 1-phosphate synthase; 2-oxopropanal:D-fructose 1-phosphate glycerone-phosphotransferase; RXN-13144.c): 2-Oxopropanal + D-fructose-1-phosphate = D-Glyceraldehyde + 6-deoxy-5-ketofructose 1-phosphate
